Pathway: myo-inositol biosynthesis
Organism: Citrus paradisi (Grapefruit)

Class: Polyol metabolism

Sub-pathway: myo-inositol from D-glucose 6-phosphate
Step 1 of 2: Inositol-3-phosphate synthase, UniProt P42802, EC 5.5.1.4
  D-glucose 6-phosphate = 1D-myo-inositol 3-phosphate [RHEA:10716]
  Cofactors: NAD(+)
  Location: Cytoplasm, cytosol. Nucleus
